# Tetrahydropteridine
KEGG compound C05650
Also called: 5,6,7,8-Tetrahydropteridine

[Properties]
- Formula: C6H8N4
- Exact mass: 136.0749
- Mol weight: 136.15

[Reactions]
- (S)-Mandelate + Tetrahydropteridine + Oxygen <=> (S)-4-Hydroxymandelate + 4a-Hydroxy-5,6,7,8-tetrahydropteridine (R03794, EC 1.14.16.6)
- Tetrahydropteridine + NAD+ <=> Dihydropteridine + NADH + H+ (R07354, EC 1.5.1.34)
- Tetrahydropteridine + NADP+ <=> Dihydropteridine + NADPH + H+ (R07355, EC 1.5.1.34)
- L-Phenylalanine + Tetrahydropteridine + Oxygen <=> L-Tyrosine + 4a-Hydroxy-5,6,7,8-tetrahydropteridine (R12540, EC 1.14.16.1)
- L-Tyrosine + Tetrahydropteridine + Oxygen <=> 3,4-Dihydroxy-L-phenylalanine + 4a-Hydroxy-5,6,7,8-tetrahydropteridine (R12541, EC 1.14.16.2)
- L-Tryptophan + Tetrahydropteridine + Oxygen <=> 5-Hydroxy-L-tryptophan + 4a-Hydroxy-5,6,7,8-tetrahydropteridine (R12542, EC 1.14.16.4)
- L-Phenylalanine + Tetrahydropteridine + Oxygen <=> 3-Hydroxy-L-phenylalanine + 4a-Hydroxy-5,6,7,8-tetrahydropteridine (R12543, EC 1.14.16.7)
- 1-Alkyl-sn-glycerol + Tetrahydropteridine + Oxygen <=> 1-Hydroxyalkyl-sn-glycerol + 4a-Hydroxy-5,6,7,8-tetrahydropteridine (R12593, EC 1.14.16.5)

[Comment]
- Generic compound in reaction hierarchy

[Cross-references]
- PubChem: 7961
- ChEBI: 28889
- J-GLOBAL: J113.487F
